EC 3.1.3.77: acireductone synthase

Reaction catalysed:
- 5-methylsulfanyl-2,3-dioxopentyl phosphate + H2O = 1,2-dihydroxy-5-(methylsulfanyl)pent-1-en-3-one + phosphate
Other names: E-1 enolase-phosphatase
Comments:
- This bifunctional enzyme first enolizes the substrate to form the intermediate 2-hydroxy-5-(methylsulfanyl)-3-oxopent-1-enyl phosphate, which is then dephosphorylated to form the acireductone 1,2-dihydroxy-5-(methylsulfanyl)pent-1-en-3-one.
- The acireductone represents a branch point in the methione salvage pathway as it is used in the formation of formate, CO and 3-(methylsulfanyl)propanoate by EC 1.13.11.53 and of formate and 4-(methylsulfanyl)-2-oxobutanoate either by a spontaneous reaction under aerobic conditions or by EC 1.13.11.54.
Class: Hydrolases (EC 3.-.-.-) > Acting on ester bonds (EC 3.1.-.-) > Phosphoric monoester hydrolases (EC 3.1.3.-)
Rhea reactions: 5-methylsulfanyl-2,3-dioxopentyl phosphate + H2O = 1,2-dihydroxy-5-(methylsulfanyl)pent-1-en-3-one + phosphate (RHEA:21700)
Cofactors recorded on its proteins: Mg(2+) (170), Zn(2+) (10)
Pathways recorded on its proteins:
- Amino-acid biosynthesis; L-methionine biosynthesis via salvage pathway; L-methionine from S-methyl-5-thio-alpha-D-ribose 1-phosphate (352)

Swiss-Prot proteins (171 in 170 organisms):
- Acidiphilium cryptum (strain JF-5): mtnC (A5FUG6)
- Acyrthosiphon pisum (Pea aphid): ACYPI008421 (C4WUT0)
- Aedes aegypti (Yellowfever mosquito) (Culex aegypti): AAEL000109 (Q17Q32)
- Alcanivorax borkumensis (strain ATCC 700651 / DSM 11573 / NCIMB 13689 / SK2): mtnC (Q0VPK3)
- Anopheles gambiae (African malaria mosquito): AGAP003331 (Q7Q9C0)
- Aquifex aeolicus (strain VF5): mtnC (O67786)
- Arabidopsis thaliana (Mouse-ear cress): At5g53850 (Q9FN41)
- Azotobacter vinelandii (strain DJ / ATCC BAA-1303): mtnC (C1DHH2)
- Bos taurus (Bovine): ENOPH1 (Q0VD27)
- Botrytis cinerea (strain B05.10) (Noble rot fungus) (Botryotinia fuckeliana): utr4 (A6SRT0)
- Bradyrhizobium sp. (strain BTAi1 / ATCC BAA-1182): mtnC (A5EES8)
- Branchiostoma floridae (Florida lancelet) (Amphioxus): BRAFLDRAFT_73099 (C3XR70)
- Caenorhabditis briggsae: CBG23332 (A8Y461)
- Caenorhabditis elegans: F58H1.3 (Q21012)
- Candida albicans (strain SC5314 / ATCC MYA-2876) (Yeast): UTR4 (Q5AM80)
- Candida albicans (strain WO-1) (Yeast): UTR4 (C4YJE1)
- Candida dubliniensis (strain CD36 / ATCC MYA-646 / CBS 7987 / NCPF 3949 / NRRL Y-17841) (Yeast): UTR4 (B9WAM8)
- Candida glabrata (strain ATCC 2001 / BCRC 20586 / JCM 3761 / NBRC 0622 / NRRL Y-65 / CBS 138) (Yeast) (Nakaseomyces glabratus): UTR4 (Q6FLR5)
- Candida tropicalis (strain ATCC MYA-3404 / T1) (Yeast): UTR4 (C5M5Z6)
- Chaetomium globosum (strain ATCC 6205 / CBS 148.51 / DSM 1962 / NBRC 6347 / NRRL 1970) (Soil fungus): UTR4 (Q2H683)
- Citrobacter koseri (strain ATCC BAA-895 / CDC 4225-83 / SGSC4696): mtnC (A8ANI1)
- Clavispora lusitaniae (strain ATCC 42720) (Yeast) (Candida lusitaniae): UTR4 (C4Y3W1)
- Cronobacter sakazakii (Enterobacter sakazakii): mtnC (Q3ZUZ9)
- Cronobacter sakazakii (strain ATCC BAA-894) (Enterobacter sakazakii): mtnC (A7MK11)
- Culex quinquefasciatus (Southern house mosquito) (Culex pungens): CPIJ009638 (B0WQG0)
- Danio rerio (Zebrafish) (Brachydanio rerio): enoph1 (Q6GMI7)
- Debaryomyces hansenii (strain ATCC 36239 / CBS 767 / BCRC 21394 / JCM 1990 / NBRC 0083 / IGC 2968) (Yeast) (Torulaspora hansenii): UTR4 (Q6BXC7)
- Dictyostelium discoideum (Social amoeba): enoph1 (Q55FM6)
- Drosophila ananassae (Fruit fly): GF16066 (B3M173)
- Drosophila erecta (Fruit fly): GG11122 (B3P2A7)
- Drosophila grimshawi (Hawaiian fruit fly) (Idiomyia grimshawi): GH22720 (B4JSP3)
- Drosophila melanogaster (Fruit fly): Enoph (Q9VN95)
- Drosophila mojavensis (Fruit fly): GI10215 (B4KCL9)
- Drosophila persimilis (Fruit fly): GL22195 (B4GFE6)
- Drosophila pseudoobscura pseudoobscura (Fruit fly): GA11453 (Q296B0)
- Drosophila sechellia (Fruit fly): GM10653 (B4I3X6)
- Drosophila simulans (Fruit fly): GD19634 (B4QW91)
- Drosophila virilis (Fruit fly): GJ11016 (B4M4X4)
- Drosophila willistoni (Fruit fly): GK14286 (B4NI64)
- Drosophila yakuba (Fruit fly): GE25301 (B4PV71)
- Enterobacter sp. (strain 638): mtnC (A4W7Z3)
- Eremothecium gossypii (strain ATCC 10895 / CBS 109.51 / FGSC 9923 / NRRL Y-1056) (Yeast) (Ashbya gossypii): UTR4 (Q753F5)
- Erwinia tasmaniensis (strain DSM 17950 / CFBP 7177 / CIP 109463 / NCPPB 4357 / Et1/99): mtnC (B2VIR2)
- Frankia alni (strain DSM 45986 / CECT 9034 / ACN14a): mtnC (Q0RQV6)
- Fusarium vanettenii (strain ATCC MYA-4622 / CBS 123669 / FGSC 9596 / NRRL 45880 / 77-13-4) (Fusarium solani subsp. pisi): UTR4 (C7Z9X4)
- Gluconacetobacter diazotrophicus (strain ATCC 49037 / DSM 5601 / CCUG 37298 / CIP 103539 / LMG 7603 / PAl5): mtnC (A9H8G7)
- Gluconobacter oxydans (strain 621H) (Gluconobacter suboxydans): mtnC (Q5FRJ1)
- Granulibacter bethesdensis (strain ATCC BAA-1260 / CGDNIH1): mtnC (Q0BPT7)
- Hahella chejuensis (strain KCTC 2396): mtnC (Q2SKZ0)
- Homo sapiens (Human): ENOPH1 (Q9UHY7)
- Hydrogenobaculum sp. (strain Y04AAS1): mtnC (B4U605)
- Klebsiella aerogenes (Enterobacter aerogenes): mtnC (P0C8L5)
- Klebsiella oxytoca: mtnC (Q48389)
- Klebsiella pneumoniae subsp. pneumoniae (strain ATCC 700721 / MGH 78578): mtnC (A6T673)
- Klebsiella variicola (strain 342) (Klebsiella pneumoniae): mtnC (B5XZU3)
- Kluyveromyces lactis (strain ATCC 8585 / CBS 2359 / DSM 70799 / NBRC 1267 / NRRL Y-1140 / WM37) (Yeast) (Candida sphaerica): UTR4 (Q6CM87)
- Komagataella phaffii (strain GS115 / ATCC 20864) (Yeast) (Pichia pastoris): UTR4 (C4R1T9)
- Lachancea thermotolerans (strain ATCC 56472 / CBS 6340 / NRRL Y-8284) (Yeast) (Kluyveromyces thermotolerans): UTR4 (C5DDS4)
- Leptospira biflexa serovar Patoc (strain Patoc 1 / ATCC 23582 / Paris): mtnC (B0SP16)
- Leptospira biflexa serovar Patoc (strain Patoc 1 / Ames): mtnC (B0SFG5)
- Leptospira borgpetersenii serovar Hardjo-bovis (strain JB197): mtnC (Q04QY0)
- Leptospira borgpetersenii serovar Hardjo-bovis (strain L550): mtnC (Q04Z87)
- Leptospira interrogans serogroup Icterohaemorrhagiae serovar Lai (strain 56601): mtnC (Q8F7L5)
- Leptospira interrogans serogroup Icterohaemorrhagiae serovar copenhageni (strain Fiocruz L1-130): mtnC (Q72NW0)
- Lodderomyces elongisporus (strain ATCC 11503 / CBS 2605 / JCM 1781 / NBRC 1676 / NRRL YB-4239) (Yeast) (Saccharomyces elongisporus): UTR4 (A5DUA7)
- Marinobacter nauticus (strain ATCC 700491 / DSM 11845 / VT8) (Marinobacter aquaeolei): mtnC (A1TZ36)
- Methylococcus capsulatus (strain ATCC 33009 / NCIMB 11132 / Bath): mtnC (Q60AP9)
- Meyerozyma guilliermondii (strain ATCC 6260 / CBS 566 / DSM 6381 / JCM 1539 / NBRC 10279 / NRRL Y-324) (Yeast) (Candida guilliermondii): UTR4 (A5DIR2)
- Monosiga brevicollis (Choanoflagellate): 26645 (A9V2Y9)
- Mus musculus (Mouse): Enoph1 (Q8BGB7)
- Naegleria gruberi (Amoeba): NAEGRDRAFT_60166 (D2UYP1)
- Neurospora crassa (strain ATCC 24698 / 74-OR23-1A / CBS 708.71 / DSM 1257 / FGSC 987): utr4 (Q7SBS7)
- Nocardia farcinica (strain IFM 10152): mtnC (Q5YQZ4)
- Oryza sativa subsp. indica (Rice): OsI_36120 (B8BKI7)
- Oryza sativa subsp. japonica (Rice): Os11g0484000 (Q2R483)
- Parasynechococcus marenigrum (strain WH8102): mtnC (Q7U4U9)
- Parvibaculum lavamentivorans (strain DS-1 / DSM 13023 / NCIMB 13966): mtnC (A7HU88)
- Pectobacterium atrosepticum (strain SCRI 1043 / ATCC BAA-672) (Erwinia carotovora subsp. atroseptica): mtnC (Q6D1G2)
- Pectobacterium carotovorum subsp. carotovorum (strain PC1): mtnC (C6DCZ3)
- Persephonella marina (strain DSM 14350 / EX-H1): mtnC (C0QPL9)
- Physcomitrium patens (Spreading-leaved earth moss) (Physcomitrella patens): PHYPADRAFT_111231 (A9RBS1)
- Picosynechococcus sp. (strain ATCC 27264 / PCC 7002 / PR-6) (Agmenellum quadruplicatum): mtnC (B1XPT1)
- Podospora anserina (strain S / ATCC MYA-4624 / DSM 980 / FGSC 10383) (Pleurage anserina): UTR4 (B2AWZ9)
- Populus trichocarpa (Western balsam poplar) (Populus balsamifera subsp. trichocarpa): POPTR_0001s40980g (B9N1F9)
- Prochlorococcus marinus (strain MIT 9303): mtnC (A2CBQ3)
- Prochlorococcus marinus (strain MIT 9313): mtnC (Q7V8Y7)
- Pseudomonas aeruginosa (strain ATCC 15692 / DSM 22644 / CIP 104116 / JCM 14847 / LMG 12228 / 1C / PRS 101 / PAO1): mtnC (Q9I340)
- Pseudomonas aeruginosa (strain LESB58): mtnC (B7UV36)
- Pseudomonas aeruginosa (strain UCBPP-PA14): mtnC (Q02KH5)
- Pseudomonas fluorescens (strain Pf0-1): mtnC (Q3KFI7)
- Pseudomonas paraeruginosa (strain DSM 24068 / PA7) (Pseudomonas aeruginosa (strain PA7)): mtnC (A6V7A6)
- Pseudomonas savastanoi pv. phaseolicola (strain 1448A / Race 6) (Pseudomonas syringae pv. phaseolicola (strain 1448A / Race 6)): mtnC (Q48KM6)
- Pseudomonas syringae pv. syringae (strain B728a): mtnC (Q4ZVB8)
- Pseudomonas syringae pv. tomato (strain ATCC BAA-871 / DC3000): mtnC (Q884P1)
- Pyricularia oryzae (strain 70-15 / ATCC MYA-4617 / FGSC 8958) (Rice blast fungus) (Magnaporthe oryzae): UTR4 (A4RM80)
- Rattus norvegicus (Rat): Enoph1 (Q5PPH0)
- Ricinus communis (Castor bean): RCOM_0591060 (B9SQI7)
- Saccharomyces cerevisiae (strain ATCC 204508 / S288c) (Baker's yeast): UTR4 (P32626)
- Saccharomyces cerevisiae (strain AWRI1631) (Baker's yeast): UTR4 (B5VH97)
- Saccharomyces cerevisiae (strain JAY291) (Baker's yeast): UTR4 (C7GKE1)
- Saccharomyces cerevisiae (strain RM11-1a) (Baker's yeast): UTR4 (B3LRX9)
- Saccharomyces cerevisiae (strain YJM789) (Baker's yeast): UTR4 (A6ZQR2)
- Saccharopolyspora erythraea (strain ATCC 11635 / DSM 40517 / JCM 4748 / NBRC 13426 / NCIMB 8594 / NRRL 2338): mtnC (A4FFQ6)
- Salmo salar (Atlantic salmon): enoph1 (B5X2D1)
- Scheffersomyces stipitis (strain ATCC 58785 / CBS 6054 / NBRC 10063 / NRRL Y-11545) (Yeast) (Pichia stipitis): UTR4 (A3LRM2)
- Schizosaccharomyces japonicus (strain yFS275 / FY16936) (Fission yeast): utr4 (B6JXU1)
- Schizosaccharomyces pombe (strain 972 / ATCC 24843) (Fission yeast): utr4 (Q9P6Q2)
- Sclerotinia sclerotiorum (strain ATCC 18683 / 1980 / Ss-1) (White mold) (Whetzelinia sclerotiorum): utr4 (A7E3Z4)
- Serratia proteamaculans (strain 568): mtnC (A8GAA9)
- Shewanella amazonensis (strain ATCC BAA-1098 / SB2B): mtnC (A1S1N0)
- Shewanella baltica (strain OS155 / ATCC BAA-1091): mtnC (A3DAG6)
- Shewanella baltica (strain OS185): mtnC (A6WHG9)
- Shewanella baltica (strain OS195): mtnC (A9KV69)
- Shewanella baltica (strain OS223): mtnC (B8E3J4)
- Shewanella denitrificans (strain OS217 / ATCC BAA-1090 / DSM 15013): mtnC (Q12T52)
- Shewanella frigidimarina (strain NCIMB 400): mtnC (Q07W23)
- Shewanella halifaxensis (strain HAW-EB4): mtnC (B0TM50)
- Shewanella loihica (strain ATCC BAA-1088 / PV-4): mtnC (A3QJI9)
- Shewanella oneidensis (strain ATCC 700550 / JCM 31522 / CIP 106686 / LMG 19005 / NCIMB 14063 / MR-1): mtnC (Q8EKK8)
- Shewanella pealeana (strain ATCC 700345 / ANG-SQ1): mtnC (A8HAA3)
- Shewanella piezotolerans (strain WP3 / JCM 13877): mtnC (B8CGX4)
- Shewanella putrefaciens (strain CN-32 / ATCC BAA-453): mtnC (A4Y1H2)
- Shewanella sediminis (strain HAW-EB3): mtnC (A8G1T3)
- Shewanella sp. (strain ANA-3): mtnC (A0KRB5)
- Shewanella sp. (strain MR-4): mtnC (Q0HP46)
- Shewanella sp. (strain MR-7): mtnC (Q0I0L4)
- Shewanella sp. (strain W3-18-1): mtnC (A1RQ67)
- Shewanella woodyi (strain ATCC 51908 / MS32): mtnC (B1KPZ1)
- Sorangium cellulosum (strain So ce56) (Polyangium cellulosum (strain So ce56)): mtnC (A9FCY5)
- Sordaria macrospora (strain ATCC MYA-333 / DSM 997 / K(L3346) / K-hell): UTR4 (D1ZPB8)
- Sorghum bicolor (Sorghum) (Sorghum vulgare): SORBIDRAFT_0019s002010 (C6JS30)
- Stenotrophomonas maltophilia (strain K279a): mtnC (B2FPP2)
- Stenotrophomonas maltophilia (strain R551-3): mtnC (B4STR0)
- Streptomyces avermitilis (strain ATCC 31267 / DSM 46492 / JCM 5070 / NBRC 14893 / NCIMB 12804 / NRRL 8165 / MA-4680): mtnC (Q828K9)
- Sulfurihydrogenibium sp. (strain YO3AOP1): mtnC (B2V7G7)
- Synechococcus elongatus (strain ATCC 33912 / PCC 7942 / FACHB-805) (Anacystis nidulans R2): mtnC (Q31LP5)
- Synechococcus sp. (strain ATCC 27144 / PCC 6301 / SAUG 1402/1) (Anacystis nidulans): mtnC (Q5N078)
- Synechococcus sp. (strain CC9605): mtnC (Q3AMB9)
- Synechococcus sp. (strain CC9902): mtnC (Q3AWF3)
- Synechococcus sp. (strain RCC307): mtnC (A5GR42)
- Synechococcus sp. (strain WH7803): mtnC (A5GJ48)
- Thioalkalivibrio sulfidiphilus (strain HL-EbGR7): mtnC (B8GMB3)
- Vanderwaltozyma polyspora (strain ATCC 22028 / DSM 70294 / BCRC 21397 / CBS 2163 / NBRC 10782 / NRRL Y-8283 / UCD 57-17) (Kluyveromyces polysporus): UTR4 (A7TN25)
- Verticillium alfalfae (strain VaMs.102 / ATCC MYA-4576 / FGSC 10136) (Verticillium wilt of alfalfa) (Verticillium albo-atrum): UTR4 (C9SUS0)
- Vitis vinifera (Grape): VIT_19s0014g02480 (E0CSI1), VIT_12s0028g03470 (E0CTF3)
- Xanthobacter versatilis: mtnC (A7IJF6)
- Xanthomonas campestris pv. campestris (strain 8004): mtnC (Q4UU49)
- Xanthomonas campestris pv. campestris (strain ATCC 33913 / DSM 3586 / NCPPB 528 / LMG 568 / P 25): mtnC (Q8P9N5)
- Xanthomonas campestris pv. campestris (strain B100): mtnC (B0RSM3)
- Xanthomonas citri pv. citri (strain 306): mtnC (Q8PLG2)
- Xanthomonas euvesicatoria pv. vesicatoria (strain 85-10) (Xanthomonas campestris pv. vesicatoria): mtnC (Q3BUE8)
- Xanthomonas oryzae pv. oryzae (strain KACC10331 / KXO85): mtnC (Q5H0Y0)
- Xanthomonas oryzae pv. oryzae (strain MAFF 311018): mtnC (Q2P3W6)
- Xanthomonas oryzae pv. oryzae (strain PXO99A): mtnC1 (B2SM84)
- Xenopus laevis (African clawed frog): enoph1 (Q569R5)
- Xenopus tropicalis (Western clawed frog) (Silurana tropicalis): enoph1 (Q28C69)
- Xylella fastidiosa (strain 9a5c): mtnC (Q9PBD3)
- Xylella fastidiosa (strain M12): mtnC (B0U3A6)
- Xylella fastidiosa (strain M23): mtnC (B2I5X4)
- Xylella fastidiosa (strain Temecula1 / ATCC 700964): mtnC (Q87C36)
- Yarrowia lipolytica (strain CLIB 122 / E 150) (Yeast) (Candida lipolytica): UTR4 (Q6C8V1)
- Yersinia enterocolitica serotype O:8 / biotype 1B (strain NCTC 13174 / 8081): mtnC (A1JP11)
- Yersinia pestis (strain Pestoides F): mtnC (A4TPN1)
- Yersinia pestis bv. Antiqua (strain Angola): mtnC (A9R2Z7)
- Yersinia pseudotuberculosis serotype I (strain IP32953): mtnC (Q66E18)
- Yersinia pseudotuberculosis serotype IB (strain PB1/+): mtnC (B2K631)
- Yersinia pseudotuberculosis serotype O:1b (strain IP 31758): mtnC (A7FLL3)
- Yersinia pseudotuberculosis serotype O:3 (strain YPIII): mtnC (B1JIK5)
- Zea mays (Maize): B4G0F3
- Zygosaccharomyces rouxii (Yeast) (Saccharomyces rouxii): UTR4 (C5DXI0)
